NPR1: pathway-derived functional interactions
Reactome functional interaction network. Organism: Homo sapiens.

NPR1 is functionally linked, without direction, to [same complex, shared input] NPPA.